Curated chemical-gene interactions, Comparative Toxicogenomics Database
Organism: Rattus norvegicus

Interactions in context:
- the compound promotes the reaction [2-dichlorobenzene results in increased activity of GLUD1 protein] (PMID 2554539)

Compound: methylethyl ketone (MeSH C005222)
